RHEA:41848: (2E)-octenoyl-[ACP] + NADPH + H(+) = octanoyl-[ACP] + NADP(+)

Left side:
- (2E)-octenoyl-[ACP]: GENERIC:9635; reactive part O-(S-(2E)-octenoylpantetheine-4'-phosphoryl)-L-serine residue (CHEBI:78462)
- NADPH [NADPH(4−)]: CHEBI:57783; formula C21H26N7O17P3, charge -4; SMILES NC(=O)C1=CN([C@@H]2O[C@H](COP(=O)([O-])OP(=O)([O-])OC[C@H]3O[C@@H](n4cnc5c(N)ncnc54)[C@H](OP(=O)([O-])[O-])[C@@H]3O)[C@@H](O)[C@H]2O)C=CC1
- H(+) [hydron]: CHEBI:15378; formula H, charge 1; SMILES [H+]
Right side:
- octanoyl-[ACP]: GENERIC:9636; reactive part O-(S-octanoylpantetheine-4'-phosphoryl)-L-serine residue (CHEBI:78463)
- NADP(+) [NADP(3−)]: CHEBI:58349; formula C21H25N7O17P3, charge -3; SMILES NC(=O)c1ccc[n+]([C@@H]2O[C@H](COP(=O)([O-])OP(=O)([O-])OC[C@H]3O[C@@H](n4cnc5c(N)ncnc54)[C@H](OP(=O)([O-])[O-])[C@@H]3O)[C@@H](O)[C@H]2O)c1
Reaction SMILES (left to right): *N[C@@H](COP(=O)([O-])OCC(C)(C)[C@@H](O)C(=O)NCCC(=O)NCCSC(=O)/C=C/CCCCC)C(*)=O.NC(=O)C1=CN([C@@H]2O[C@H](COP(=O)([O-])OP(=O)([O-])OC[C@H]3O[C@@H](N4C=NC5=C4N=CN=C5N)[C@H](OP(=O)([O-])[O-])[C@@H]3O)[C@@H](O)[C@H]2O)C=CC1.[H+]>>*N[C@@H](COP(=O)([O-])OCC(C)(C)[C@@H](O)C(=O)NCCC(=O)NCCSC(=O)CCCCCCC)C(*)=O.NC(=O)C1=CC=C[N+]([C@@H]2O[C@H](COP(=O)([O-])OP(=O)([O-])OC[C@H]3O[C@@H](N4C=NC5=C4N=CN=C5N)[C@H](OP(=O)([O-])[O-])[C@@H]3O)[C@@H](O)[C@H]2O)=C1
Status: approved, chemically balanced.

Enzymes curated in Swiss-Prot (9 proteins, 5 organisms):
- Homo sapiens (Human): FASN, Fatty acid synthase (P49327; physiological direction left-to-right; experimental; PMID:7567999, PMID:8962082, PMID:9356448); MECR, Enoyl-[acyl-carrier-protein] reductase, mitochondrial (Q9BV79; physiological direction left-to-right; curator inference; PMID:18479707)
- Bos taurus (Bovine): FASN, Fatty acid synthase (Q71SP7; physiological direction left-to-right; curator inference; PMID:16772574); MECR, Enoyl-[acyl-carrier-protein] reductase, mitochondrial (Q7YS70; physiological direction left-to-right; by similarity)
- Gallus gallus (Chicken): FASN, Fatty acid synthase (P12276; physiological direction left-to-right; by similarity)
- Mus musculus (Mouse): Fasn, Fatty acid synthase (P19096; physiological direction left-to-right; by similarity); Mecr, Enoyl-[acyl-carrier-protein] reductase, mitochondrial (Q9DCS3; physiological direction left-to-right; by similarity)
- Rattus norvegicus (Rat): Fasn, Fatty acid synthase (P12785; physiological direction left-to-right; by similarity); Mecr, Enoyl-[acyl-carrier-protein] reductase, mitochondrial (Q9Z311; physiological direction left-to-right; by similarity)

Literature: PMID:7567999, PMID:9356448, PMID:8962082
